Organism: Saccharomyces cerevisiae
Source: iPTMnet
Note: the organism is that of the substrates

Substrates (phosphorylation sites) (5):
- ZAP1 (Zap1p): S151 (PhosphoGRID); PMID 21177495
- QDR2 (cation transporter): S40 (PhosphoGRID); T38 (PhosphoGRID); PMID 17563356, 18407956, 19779198, 21177495
- SEC7 (Arf family guanine nucleotide exchange factor SEC7): S780 (PhosphoGRID); S782 (PhosphoGRID); PMID 17330950, 19779198, 20702584, 21177495
- ZEO1 (Zeo1p): T49 (PhosphoGRID); PMID 15665377, 17287358, 17330950, 17563356, 17761666, 18407956, 19779198, 19795423, 19823750, 21126336, 21177495
- DDL1 (putative carboxylic ester hydrolase): S243 (PhosphoGRID); S245 (PhosphoGRID); T244 (PhosphoGRID); PMID 21177495

Enzyme: VPS34
